Curated chemical-gene interactions, Comparative Toxicogenomics Database
Organism: Rattus norvegicus

The compound results in increased cleavage of protein:
- Casp3, Parp1 (PMID 23973622)

Interactions in context:
- the compound promotes the reaction [arsenite results in increased expression of CRYAB protein] (PMID 9066782)
- [EGF protein co-treated with the compound] results in increased expression of MYC mRNA (PMID 12632255)
- IL1B protein promotes the reaction [Rosiglitazone results in increased secretion of the compound] (PMID 12897060)
- IL1B protein results in increased secretion of the compound (PMID 12897060)
- the compound promotes the reaction [Kallidin results in increased secretion of TAC1 protein] (PMID 16039053)

Effects on cell and tissue processes:
- Acetylcysteine inhibits the reaction [the compound results in increased cell death], in Neurons (PMID 23973622)
- BW A868C promotes the reaction [the compound results in increased cell death], in Neurons (PMID 23973622)
- Glutathione inhibits the reaction [the compound results in increased cell death], in Neurons (PMID 23973622)
- the compound results in increased cell death, in Neurons (PMID 23973622)
- Alprostadil inhibits the reaction [the compound results in increased positive regulation of vasoconstriction], in Liver (PMID 15278496)
- the compound results in increased positive regulation of vasoconstriction, in Liver (PMID 15278496)
- the compound results in increased protein ubiquitination, in Neurons (PMID 23973622)

Compound: Prostaglandin D2 (MeSH D015230)
